Ccl5: innate immunity interactions
Curated in InnateDB. Organism: Mus musculus.

Ccl5 interacts with Darc (physical association). competition binding, bone marrow, PMID 17416748
Ccl5 physically interacts with Ywhab (physical interaction; Ccl5 dna). chromatin immunoprecipitation assays, fibroblast, fibroblast cell line, PMID 16931600
Complex of 45 interactors (physical association; Oasl1 dna, Irf7 dna, Fgl2 dna, Ccl5 dna, Edil3 dna, Hist1h2bb dna, Il10 dna, Rsad2 dna, Ccrn4l dna, Mx1 dna, Cd72 dna, Ifih1 dna, Cmpk2 dna, Zfp583 dna, Cbr2 dna, Oas3 dna, Mx2 dna, Gpr85 dna, Ifi27l2a dna, Bank1 dna, Olfr1230 dna, Oasl2 dna, Il27 dna, Stard6 dna, Ddx60 dna, Ddhd1 dna, Nusap1 dna, Nt5c3 dna, Rtp4 dna, Mrto4 dna, Cenpw dna, Htr2a dna, Siglec1 dna, Fbxo39 dna, Rad51 dna, Usp18 dna, Cdkn2c dna, Rdh14 dna, Plk1 dna, Ddx58 dna, Gm5129 dna, Dhx58 dna). chromatin immunoprecipitation assay, macrophage, bone marrow, PMID 22982991
Irf1 interacts with Ccl5 (physical association). electrophoretic mobility supershift assay, macrophage, ascites, PMID 16707500; unspecified method, PMID 15860458; electrophoretic mobility supershift assay, fibroblast, embryonic fibroblast cell line, PMID 10926836; electrophoretic mobility supershift assay, dendritic cell, bone marrow, PMID 21036898
Irf1 interacts with Ccl5 (physical association; Ccl5 dna). electrophoretic mobility supershift assay, macrophage, ascites, PMID 16707500; unspecified method, PMID 15860458; electrophoretic mobility supershift assay, fibroblast, embryonic fibroblast cell line, PMID 10926836; electrophoretic mobility supershift assay, dendritic cell, bone marrow, PMID 21036898
Irf1 interacts with Ccl5 (transcriptional regulation; Ccl5 dna). electrophoretic mobility shift assay, peritoneal macrophage, peritoneum, PMID 15860458; chromatin immunoprecipitation assays, peritoneal macrophage, peritoneum, PMID 15860458
Irf8 interacts with Ccl5 (physical association; Ccl5 dna). chromatin immunoprecipitation assays, peritoneal macrophage, peritoneum, PMID 16707500
Irf8 interacts with Ccl5 (transcriptional regulation; Ccl5 dna). affinity chromatography technology, macrophage, ascites, PMID 16707500
Nfkb1 interacts with Ccl5 (physical association; Ccl5 dna). electrophoretic mobility supershift assay, macrophage, ascites, PMID 16707500
Nfkbia physically interacts with Ccl5 (physical interaction; Ccl5 dna). chromatin immunoprecipitation assays, fibroblast, fibroblast cell line, PMID 16931600
Nrip1 interacts with Ccl5 (physical association; Ccl5 dna). chromatin immunoprecipitation assay, monocyte, ascites, PMID 22388040
Rel interacts with Ccl5 (physical association; Ccl5 dna). electrophoretic mobility supershift assay, macrophage, ascites, PMID 16707500
Rel physically interacts with Ccl5 (physical interaction; Ccl5 dna). electrophoretic mobility supershift assay, macrophage, ascites, PMID 17705131
Rela interacts with Ccl5 (physical association; Ccl5 dna). electrophoretic mobility supershift assay, macrophage, ascites, PMID 16707500; unspecified method, PMID 10926836; electrophoretic mobility supershift assay, fibroblast, embryonic fibroblast cell line, PMID 10926836; chromatin immunoprecipitation assay, monocyte, ascites, PMID 22388040
Rela physically interacts with Ccl5 (physical interaction; Ccl5 dna). chromatin immunoprecipitation assays, fibroblast, fibroblast cell line, PMID 16931600; chromatin immunoprecipitation assays, fibroblast, fibroblast cell line, PMID 15536134
Sfpi1 interacts with Ccl5 (physical association; Ccl5 dna). electrophoretic mobility supershift assay, macrophage, ascites, PMID 16707500
Ywhag physically interacts with Ccl5 (physical interaction; Ccl5 dna). chromatin immunoprecipitation assays, fibroblast, fibroblast cell line, PMID 16931600